Regulon: Fur regulon
Organism: Listeria innocua Clip11262
Source: RegPrecise 3
Regulator type: Transcription factor
Regulation mode: repressor (activator)
Size: 30 genes in 16 operons
Method: comparative genomics reconstruction; positions are relative to the first gene's start codon
Biological process: Iron homeostasis
Effector: Iron ion, (Fe2+)
Regulator family: FUR
Regulator locus tag: lin2070
Regulog: Fur - Listeriaceae

Regulated operons:
Operon efeU-efeO-efeB
  Sites: TATGATAATGATAATCATT at -47 (score 5.9); AATGATAATCATTTTCAAT at -41 (score 6.3)
  efeU (lin0384): Ferrous iron transport permease EfeU
  efeO (lin0385): Ferrous iron transport periplasmic protein EfeO
  efeB (lin0386): Ferrous iron transport peroxidase EfeB
Operon lmo0362-lmo0361
  Sites: GTTGATAATGATTATCATT at -46 (score 6.2); AATGATTATCATTTTCAAC at -40 (score 5.7)
  lmo0362 (lin0381): Twin-arginine translocation protein TatA
  lmo0361 (lin0380): Twin-arginine translocation protein TatC
Operon COG0635
  Site: ATTGATAAAAATGATAAAT at -10 (score 4.8)
  COG0635 (lin1513): Oxygen-independent coproporphyrinogen III oxidase, putative
Operon isdC-isdA-isdE-isdF-ABC-type cobalamin/Fe3+-siderophores transport systems, ATPase components-srtB
  Sites: GTTGACAATGATAATCATT at -131 (score 5.6); AATGATAATCATTATCAAT at -125 (score 6.5)
  isdC (lin2290): Haem uptake protein IsdC
  isdA (lin2289): Cell surface protein IsdA, transfers heme from hemoglobin to apo-IsdC
  isdE (lin2288): Heme ABC transporter, haem-binding protein IsdE
  isdF (lin2287): Heme ABC transporter, permease component IsdF
  ABC-type cobalamin/Fe3+-siderophores transport systems, ATPase components (lin2286): Heme transporter analogous to IsdDEF, ATP-binding protein
  srtB (lin2285): Sortase, SrtB family
Operon fepB
  Sites: AACGATAATGAAAATCATT at -42 (score 5.2); AATGAAAATCATTTTCAAT at -36 (score 6.1)
  fepB (lin0545): Ferrichrome-binding periplasmic protein precursor (TC 3.A.1.14.3)
Operon dps
  Site: AGTGATAATCATTACAAAA at -35 (score 4.8)
  dps (lin0942): Iron-binding ferritin-like antioxidant protein / Ferroxidase (EC 1.16.3.1)
Operon fur
  Sites: AATTATAATTATTATAAAC at -93 (score 5.2); AATGATAATGATGATAATT at -60 (score 5.6)
  fur (lin2070): Transcriptional regulator for iron transport and metabolism, Fur family
Operon lmo2261-lmo2260
  Site: AATGAAAATCATTCTCATA at -66 (score 5.9)
  lmo2261 (lin2362): PaaD-like protein (DUF59) involved in Fe-S cluster assembly
  lmo2260 (lin2361): Acetyltransferase, GNAT family
Operon fepB2-fepD2-fepC2
  Site: GATGAAAATAATTCTCAAT at -91 (score 5.6)
  fepB2 (lin2525): Ferrichrome-binding periplasmic protein precursor (TC 3.A.1.14.3)
  fepD2 (lin2524): Ferrichrome transport system permease protein (TC 3.A.1.14.3)
  fepC2 (lin2523): Ferrichrome transport ATP-binding protein (TC 3.A.1.14.3)
Operon feoA-feoB
  Sites: GTTGATAATGATTATCATG at -54 (score 5.7); AATGATTATCATGTTCACT at -48 (score 5.3)
  feoA (lin2208): Ferrous iron transport protein A
  feoB (lin2209): Ferrous iron transport protein B
Operon porA
  Site: AATAAGAATGATTATAAAA at -46 (score 5.1)
  porA (lin0824): Pyruvate-flavodoxin oxidoreductase (EC 1.2.7.-)
Operon fhuC-PF07992
  Sites: ACTGATAACAATTCTCAGT at -149 (score 5.1); ATTGAGAATGATTATCACC at -44 (score 5.8)
  fhuC (lin2074): Ferrichrome transport ATP-binding protein FhuC (TC 3.A.1.14.3)
  PF07992 (lin2075): Thioredoxin reductase (EC 1.8.1.9)
Operon fhuA
  Sites: GGTGATAATCATTCTCAAT at -140 (score 5.8); ACTGAGAATTGTTATCAGT at -35 (score 5.1)
  fhuA (lin2073): Ferrichrome-binding periplasmic protein precursor (TC 3.A.1.14.3)
Operon isdG
  Sites: ATTGACATTGAGAATCATT at -84 (score 4.9); ATTGAGAATCATTATCAAT at -78 (score 6.3)
  isdG (lin0487): Heme-degrading cytoplasmic oxygenase IsdG
Operon fhuB-fhuG
  Site: ATTGATAATTATTATCACT at -59 (score 6)
  fhuB (lin2072): Ferrichrome transport system permease protein FhuB (TC 3.A.1.14.3)
  fhuG (lin2071): Ferrichrome transport system permease protein FhuG
Operon katG
  Site: TTTAATAATTATTATAATT at -54 (score 5)
  katG (lin2920): Catalase (EC 1.11.1.6)
